THAP8 protein (gene THAP8, UniProt A6QQY1, BMDBP01677)

Organism: Bos taurus
Type: enzyme
General function: Involved in nucleic acid binding

Associated metabolites:
trans-Aconitic acid